MNXR116386: RXN-10457.c

Reaction: diphosphate (MNXM11) + a jasmonoyl-L-valine (MNXM18789) + H(+) (MNXM1) + AMP (MNXM728294) = L-valine (MNXM199) + ATP (MNXM3) + a jasmonate (MNXM733251)
Mass and charge balanced.
EC numbers: 6.3.-.-; 6.3.2.52 (jasmonoyl--L-amino acid ligase)

The same reaction in each source database:
- MetaCyc RXN-10457: a jasmonate + L-valine + ATP => a jasmonoyl-L-valine + AMP + diphosphate + H+
- ModelSEED rxn20931 (RXN-10457.c): ATP + L-Valine + Jasmonic-Acids = PPi + AMP + 2 H+ + Jasmonoyl-Valines
